# Escherichia NleH to intrinsic apoptotic pathway
KEGG network element N00938, Homo sapiens
Type: Pathogen

Definition:
NleH -> TMBIM6 -| BAX

Steps:
1. NleH (nleH) activates TMBIM6.
2. TMBIM6 inhibits BAX.

Perturbants:
* K16042 (NleH)  nleH; non-LEE-encoded effector NleH

Genes:
* TMBIM6; transmembrane BAX inhibitor motif containing 6 (GeneID 7009)
* BAX; BCL2 associated X, apoptosis regulator (GeneID 581)

Network maps:
* Apoptosis (nt06524)

Pathways:
* Pathogenic Escherichia coli infection (hsa05130)

Diseases:
* Enterohemorrhagic Escherichia coli (EHEC) infection (H00277)
* Enteropathogenic Escherichia coli (EPEC) infection (H00278)

References:
* Hemrajani C et al. NleH effectors interact with Bax inhibitor-1 to block apoptosis during enteropathogenic Escherichia coli infection. Proc Natl Acad Sci U S A 107:3129-34 (2010) doi:10.1073/pnas.0911609106
* Ashida H et al. Cell death and infection: a double-edged sword for host and pathogen survival. J Cell Biol 195:931-42 (2011) doi:10.1083/jcb.201108081
